Phosphoribosylformylglycinamidine synthase subunit PurQ (gene PURQ, UniProt Q2NF29, HMDBP13447); also called FGAM synthase, Formylglycinamide ribonucleotide amidotransferase subunit I, Glutaminase PurQ, Phosphoribosylformylglycinamidine synthase subunit I, FGAR amidotransferase I, FGAR-AT I

Organism: Methanosphaera stadtmanae DSM 3091
EC: 6.3.5.3, 3.5.1.2
Specific function: Part of the phosphoribosylformylglycinamidine synthase complex involved in the purines biosynthetic pathway. Catalyzes the ATP-dependent conversion of formylglycinamide ribonucleotide (FGAR) and glutamine to yield formylglycinamidine ribonucleotide (FGAM) and glutamate. The FGAM synthase complex is composed of three subunits. PurQ produces an ammonia molecule by converting glutamine to glutamate. PurL transfers the ammonia molecule to FGAR to form FGAM in an ATP-dependent manner. PurS interacts with PurQ and PurL and is thought to assist in the transfer of the ammonia molecule from PurQ to PurL.

Associated metabolites
Acetamidine

Pathways
Alanine, aspartate and glutamate metabolism (map00250); Arginine biosynthesis (map00220); Biosynthesis of secondary metabolites (map01110); D-Amino acid metabolism (map00470); IMP biosynthesis via de novo pathway; Purine metabolism (map00230)

Gene Ontology
Biological process: glutamine metabolic process; 'de novo' IMP biosynthetic process
Cellular component: cytoplasm
Molecular function: ATP binding; glutaminase activity; phosphoribosylformylglycinamidine synthase activity

References
PMID 16385054